Estradiol
Rodentia, Comparative Toxicogenomics Database, MeSH D004958

Interactions in context:
- Estradiol binds to and results in increased activity of NR1I2 protein (PMID 16054614)
- Estradiol binds to and results in increased activity of NR1I3 protein (PMID 16054614)

Effects on cell and tissue processes:
- Estradiol results in increased positive regulation of intracellular estrogen receptor signaling pathway, in Uterus (PMID 30192161)
